Data on one enzyme class from the literature (BRENDA)
Reaction: 3 S-adenosyl-L-methionine + L-histidine = 3 S-adenosyl-L-homocysteine + hercynine

Natural substrates and products:
- 3 S-adenosyl-L-methionine + L-histidine -> 3 S-adenosyl-L-homocysteine + hercynine; Mycolicibacterium smegmatis, Mycolicibacterium smegmatis ATCC 700084 [Vit 2015]
- S-adenosyl-L-methionine + histidine -> S-adenosyl-L-homocysteine + Nalpha-methylhistidine; Neurospora crassa [Ishikawa 1970]
- S-adenosyl-L-methionine + L-histidine -> S-adenosyl-L-homocysteine + Nalpha-methyl-L-histidine; Mycolicibacterium smegmatis, Mycolicibacterium smegmatis ATCC 700084 [Vit 2015]
- S-adenosyl-L-methionine + methylhistidine -> S-adenosyl-L-homocysteine + Nalpha,Nalpha-dimethyl-L-histidine; Neurospora crassa [Ishikawa 1970]
- S-adenosyl-L-methionine + Nalpha,Nalpha-dimethyl-L-histidine -> S-adenosyl-L-homocysteine + hercynine; Mycolicibacterium smegmatis, Mycolicibacterium smegmatis ATCC 700084 [Vit 2015]
- S-adenosyl-L-methionine + Nalpha,Nalpha-dimethyl-L-histidine -> S-adenosyl-L-homocysteine + Nalpha,Nalpha,Nalpha-trimethyl-L-histidine; Neurospora crassa [Ishikawa 1970]
- S-adenosyl-L-methionine + Nalpha-methyl-L-histidine -> S-adenosyl-L-homocysteine + Nalpha,Nalpha-dimethyl-L-histidine; Mycolicibacterium smegmatis, Mycolicibacterium smegmatis ATCC 700084 [Vit 2015]

Substrates and products:
- EgtD is a four- and 70-times stronger binder of Nalpha-methylhistidine and N-alpha-dimethylhistidine, respectively, than of histidine; Mycolicibacterium smegmatis, Mycolicibacterium smegmatis ATCC 700084 [Vit 2015]
- conversion of histidine to hercynine is mediated either by one enzyme or by two or three enzymes with chemical and physical properties so similar that common methods of protein fractionation fail to effect any separation; Neurospora crassa [Ishikawa 1970]
- S-adenosyl-L-methionine + DOPA -> S-adenosyl-L-homocysteine + ? (poor substrate); Mycolicibacterium smegmatis [Vit 2015]
- S-adenosyl-L-methionine + L-phenylalanine -> S-adenosyl-L-homocysteine + ? (poor substrate); Mycolicibacterium smegmatis [Vit 2015]
- S-adenosyl-L-methionine + L-tryptophan -> S-adenosyl-L-homocysteine + ? (poor substrate); Mycolicibacterium smegmatis [Vit 2015]
- S-adenosyl-L-methionine + L-tyrosine -> S-adenosyl-L-homocysteine + ? (poor substrate); Mycolicibacterium smegmatis [Vit 2015]
- S-adenosyl-L-methionine + Nalpha-methylhistidine -> S-adenosyl-L-homocysteine + Nalpha,Nalpha-dimethyl-L-histidine; Neurospora crassa [Ishikawa 1970]

Inhibitors (-):
- Cd2+; Neurospora crassa [Ishikawa 1970]
- Co2+; Neurospora crassa [Ishikawa 1970]
- Cu2+; Neurospora crassa [Ishikawa 1970]
- Fe2+; Neurospora crassa [Ishikawa 1970]
- Fe3+; Neurospora crassa [Ishikawa 1970]
- hercynine; Neurospora crassa [Ishikawa 1970]
- Hg2+; Neurospora crassa [Ishikawa 1970]
- histidine (inhibits reaction with dimethylhistidine); Neurospora crassa [Ishikawa 1970]
- Imidazolepropionate; Neurospora crassa [Ishikawa 1970]
- methylhistidine (inhibits reaction with dimethylhistidine); Neurospora crassa [Ishikawa 1970]
- Ni2+; Neurospora crassa [Ishikawa 1970]
- S-adenosyl-L-homocysteine; Neurospora crassa [Ishikawa 1970]
- Sn2+; Neurospora crassa [Ishikawa 1970]
- Zn2+; Neurospora crassa [Ishikawa 1970]

kcat:
- 0.1 s-1 for L-histidine (mutant E285A, pH 8.0, 26°C); Mycolicibacterium smegmatis [Vit 2015]
- 0.23 s-1 for Nalpha-methyl-L-histidine (wild-type, pH 8.0, 26°C); Mycolicibacterium smegmatis [Vit 2015]
- 0.43 s-1 for Nalpha,Nalpha-dimethyl-L-histidine (wild-type, pH 8.0, 26°C); Mycolicibacterium smegmatis [Vit 2015]
- 0.58 s-1 for L-histidine (wild-type, pH 8.0, 26°C); Mycolicibacterium smegmatis [Vit 2015]

kcat/KM:
- 0.0011 mM-1 s-1 for L-tyrosine (wild-type, pH 8.0, 26°C); Mycolicibacterium smegmatis [Vit 2015]
- 0.0019 mM-1 s-1 for L-histidine (mutant M252A/E285A, pH 8.0, 26°C); Mycolicibacterium smegmatis [Vit 2015]
- 0.002 mM-1 s-1 for L-tryptophan (wild-type, pH 8.0, 26°C); Mycolicibacterium smegmatis [Vit 2015]
- 0.0024 mM-1 s-1 for L-phenylalanine (wild-type, pH 8.0, 26°C); Mycolicibacterium smegmatis [Vit 2015]
- 0.017 mM-1 s-1 for L-tyrosine (mutant M252A/E285A, pH 8.0, 26°C); Mycolicibacterium smegmatis [Vit 2015]
- 0.04 mM-1 s-1 for L-histidine (mutant E285A, pH 8.0, 26°C); Mycolicibacterium smegmatis [Vit 2015]
- 0.1 mM-1 s-1 for L-phenylalanine (mutant M252A/E285A, pH 8.0, 26°C); Mycolicibacterium smegmatis [Vit 2015]
- 0.4 mM-1 s-1 for L-tryptophan (mutant E285A, pH 8.0, 26°C); Mycolicibacterium smegmatis [Vit 2015]
- 13 mM-1 s-1 for Nalpha-methyl-L-histidine (wild-type, pH 8.0, 26°C); Mycolicibacterium smegmatis [Vit 2015]
- 17 mM-1 s-1 for Nalpha,Nalpha-dimethyl-L-histidine (wild-type, pH 8.0, 26°C); Mycolicibacterium smegmatis [Vit 2015]
- 5.3 mM-1 s-1 for L-histidine (wild-type, pH 8.0, 26°C); Mycolicibacterium smegmatis [Vit 2015]
- 5.5 mM-1 s-1 for L-tryptophan (mutant M252A/E285A, pH 8.0, 26°C); Mycolicibacterium smegmatis [Vit 2015]

Specific activity:
- 0.0434 µmol/min/mg; Neurospora crassa [Ishikawa 1970]

Variants:
- E285A (active site mutation, change the substrate specificity and transforms the histidine-methyltransferase towards a tryptophan-methyltransferase); Mycolicibacterium smegmatis [Vit 2015]
- M252A/E285A (active site mutation, change the substrate specificity and transforms the histidine-methyltransferase towards a tryptophan-methyltransferase); Mycolicibacterium smegmatis [Vit 2015]

Molecular weight:
- 270000-300000 Da (gel filtration); Neurospora crassa [Ishikawa 1970]

pH optimum:
- 8-8.5 (histidine); Neurospora crassa [Ishikawa 1970]
- 8.5-9 (dimethylhistidine); Neurospora crassa [Ishikawa 1970]
- 9-9.5 (methylhistidine); Neurospora crassa [Ishikawa 1970]

Crystal structure:
- structure of EgtD as an apoprotein (1.75 A resolution), as a binary complex with N-alpha-dimethylhistidine (1.9 A), and as a ternary complex with N-alpha-dimethylhistidine and SAH (1.5 A); Mycolicibacterium smegmatis [Vit 2015]

Enzyme: EC 2.1.1.44: L-histidine Nalpha-methyltransferase.
Class: Transferases > Transferring one-carbon groups > Methyltransferases
Synonyms: dimethylhistidine methyltransferase, histidine-alpha-N-methyltransferase, methyltransferase, histidine Nalpha-
KEGG pathways: Histidine metabolism
MetaCyc pathways: ergothioneine biosynthesis I (bacteria); ergothioneine biosynthesis II (fungi)
Protein:
- Neurospora crassa [Ishikawa 1970]
- egtD (A0R5M8); Mycolicibacterium smegmatis, Mycolicibacterium smegmatis ATCC 700084 [Vit 2015]
Names used:
- EgtD; Mycolicibacterium smegmatis [Vit 2015]

References:
[Ishikawa 1970] Ishikawa, Y.; Melville, D.B. The enzymatic alpha-N-methylation of histidine (1970), J. Biol. Chem., 245, 5967-5973.
[Vit 2015] Vit, A.; Misson, L.; Blankenfeldt, W.; Seebeck, F. Ergothioneine biosynthetic methyltransferase EgtD reveals the structural basis of aromatic amino acid betaine biosynthesis (2015), ChemBioChem, 16, 119-125 .